# enhancer of filamentation 1
KEGG ortholog K16832
Symbol: NEDD9, HEF1, CASL

Functional classification
* KEGG Orthology (KO) > Brite Hierarchies > Protein families: genetic information processing > Chromosome and associated proteins
* Chromosome and associated proteins > Eukaryotic type > Sister chromatid separation proteins > Aurora kinases > Regulators of Aurora kinases

Genes in model organisms
* Homo sapiens (human): NEDD9
* Mus musculus (house mouse): Nedd9
* Rattus norvegicus (rat): Nedd9
* Danio rerio (zebrafish): nedd9

References
* Ahn J et al. The metastasis gene NEDD9 product acts through integrin beta3 and Src to promote mesenchymal motility and inhibit amoeboid motility. J Cell Sci 125:1814-26 (2012) doi:10.1242/jcs.101444
